Subunit: RBCK1
Organism: Homo sapiens

Complexes listed under this subunit:
RBCK1 x2 [PDB; PDB:7yuj, PDB:8bvl, PDB:8k6q]